Reaction: 100 CO2 + Phosphatidylethanolamine B subtilis = Phosphatidylserine B subtilis
Not balanced or not checked.
Compounds:
- CO2 (MNXM13; chebi:16526), CO2, charge 0, SMILES O=C=O
- Phosphatidylethanolamine B subtilis (MNXM165071; biggM:psetha_BS)
- Phosphatidylserine B subtilis (MNXM165073; biggM:ps_BS)

The same reaction in each source database:
- BiGG: CO2 CO2 + 0.01 Phosphatidylethanolamine  B subtilis  C3636H7172N100O800P100 = 0.01 Phosphatidylserine  B subtilis  C3736H7172N100O1000P100

Names: Phosphatidylserine decarboxylase

Source identifiers: BiGG PSDC_BS
MetaNetX MNXR143322
